Glyoxylate Metabolism in Escherichia coli IAI39
Subsystem of iECIAI39_1322, a genome-scale metabolic model of Escherichia coli IAI39. It holds 3 reactions and 3 genes.

- ATP + (R)-Glycerate => 3-Phospho-D-glycerate + ADP + H+ in the cytosol. Glycerate kinase (EC 2.7.1.31), encoded by glxK [ECIAI39_0477]. Rhea 23518, 23519; KEGG R01514; MetaNetX MNXR100328.
- Glyoxylate + H+ + NADH => Glycolate + NAD+ in the cytosol. Glycolate dehydrogenase (NAD) (EC 1.1.1.79, 1.1.1.26, 1.1.1.29), encoded by tiaE [ECIAI39_4061] or ycdW [ECIAI39_2130]. Rhea 18231, 18230; KEGG R00717; MetaNetX MNXR100331.
- Glyoxylate + H+ + NADPH => Glycolate + NADP+ in the cytosol. Glycolate dehydrogenase (NADP) (EC 1.1.1.79), encoded by ycdW [ECIAI39_2130] or tiaE [ECIAI39_4061]. Rhea 10995, 10994; KEGG R00465; MetaNetX MNXR100332.